Adenosyl cobyrinate a,c diamide + 4 L-Glutamine + 4 ATP + 4 H2O <=> Adenosyl cobyrinate hexaamide + 4 L-Glutamate + 4 Orthophosphate + 4 ADP
KEGG reaction R05225

Equation:
Adenosyl cobyrinate a,c diamide + 4 L-Glutamine + 4 ATP + 4 H2O <=> Adenosyl cobyrinate hexaamide + 4 L-Glutamate + 4 Orthophosphate + 4 ADP

Compounds:
- H2O (C00001, H2O)
- ATP (C00002, C10H16N5O13P3)
- ADP (C00008, C10H15N5O10P2)
- Orthophosphate (C00009, H3PO4)
- L-Glutamate (C00025, C5H9NO4)
- L-Glutamine (C00064, C5H10N2O3)
- Adenosyl cobyrinate a,c diamide (C06506, C55H73CoN11O15)
- Adenosyl cobyrinate hexaamide (C06507, C55H77CoN15O11)

Substrate-product pairs:
- ATP / ADP (RC00002)
- L-Glutamate / L-Glutamine (RC00010)
- Adenosyl cobyrinate a,c diamide / Adenosyl cobyrinate hexaamide (RC01302)

Pathways:
- Porphyrin metabolism (map00860)
- Metabolic pathways (map01100)
- Biosynthesis of cofactors (map01240)

Modules:
- Cobalamin biosynthesis, cobyrinate a,c-diamide => cobalamin (M00122)

Enzymes:
- adenosylcobyric acid synthase (glutamine-hydrolysing) (EC 6.3.5.10)

Orthologs:
- adenosylcobyric acid synthase (cobQ, cbiP, K02232)

Comment:
- multi-step reaction

Cross-references:
- RHEA: 23259
